Relations of Homo sapiens GOLGA6C in Comparative Toxicogenomics Database, through Pathway Commons

GOLGA6C is affected by valproic acid [PMID 29154799].